TOR1 (SGD:S000003827)
Organism: Saccharomyces cerevisiae S288C
Type: Gene Ontology causal activity model

Annotated activities:
- TOR1 acts in cellular response to heat [PMID 27922823]
- TOR1 acts in fungal-type cell wall organization [PMID 14736892]
- TOR1 acts in mitochondria-nucleus signaling pathway [PMID 11997479]
- TOR1 acts in ribosome biogenesis [PMID 10198052]
- TOR1 acts in cellular response to oxidative stress [PMID 27922823]
- TOR1 acts in DNA damage response [PMID 17698581]
- TOR1 acts in nucleolar large rRNA transcription by RNA polymerase I [PMID 16900101]
- TOR1 acts in meiotic cell cycle [PMID 9096347]
- TOR1 acts in translational initiation [PMID 8741837]
- TOR1 acts in response to endoplasmic reticulum stress [PMID 31144305]
- TOR1 acts in TOR signaling [PMID 8186460]
- TOR1 acts in regulation of cell cycle [PMID 8741837]
- TOR1 acts in peptidyl-serine phosphorylation (input YPK3) [PMID 26582391]
- TOR1 acts in regulation of snRNA pseudouridine synthesis [PMID 27268497]
- TOR1 acts in negative regulation of autophagy (part of cellular response to nitrogen starvation) [PMID 9461583]
- TOR1 acts in regulation of sphingolipid biosynthetic process [PMID 23363605]
- TOR1 has protein kinase activity [PMID 10329624]
- TOR1 has protein serine/threonine kinase activity; input YPK3 [PMID 26582391]
Other statements:
- TOR1 (located in Golgi membrane) [PMID 12719473]
- TOR1 (located in cytoplasm) [PMID 16900101]
- TOR1 (located in endosome membrane) [PMID 12719473]
- TOR1 (located in fungal-type vacuole membrane) [PMID 19748353]
- TOR1 (located in nucleus) [PMID 16900101]
- TOR1 (located in plasma membrane) [PMID 10973982]
- TOR1 (part of TORC1 complex) [PMID 12408816]